L-tyrosine biosynthesis II

Organism: Arabidopsis thaliana
Source: AraCyc 15.0

Reactions in order:
1. chorismate => prephenate (EC 5.4.99.5; CHORISMATEMUT-RXN)
   enzyme: chorismate mutase, encoded by AT5G10870.1; Km chorismate 230 µM; evidence: experimental, PMID 8953244
   enzyme: chorismate mutase, encoded by AT1G69370.1; activated by L-tryptophan (allosteric); inhibited by L-phenylalanine (allosteric), L-tyrosine (allosteric); Km chorismate 420 µM; evidence: experimental, PMID 10564818
   enzyme: chorismate mutase, encoded by AT3G29200.1; activated by L-tryptophan (allosteric); inhibited by L-phenylalanine (allosteric), L-tyrosine (allosteric); Km chorismate 2900 µM; evidence: experimental, PMID 8953244
2. prephenate + L-glutamate <=> L-arogenate + 2-oxoglutarate (EC 2.6.1.79; PREPHENATE-TRANSAMINE-RXN)
   enzyme: prephenate aminotransferase, encoded by AT2G22250.2; cofactors: pyridoxal 5'-phosphate; Km L-glutamate 1500 µM, prephenate 14 µM; located in plastid; evidence: experimental, PMID 20883697. Note: In addition to glutamate, aspartate was also accepted as amino donor [PMID 21102469], with similar Km values. Among the keto acids, prephenate, oxaloacetate and 2-ketoglutarate served as substrates [PMID 21102469].   In the presence of glutamate as amino donor, the recombinant Arabidopsis prephenate aminotransferase is nearly as efficient to transaminate prephenate or oxaloacetate [PMID 20883697]. The catalytic efficiency (Kcat/Km) for prephenate was 7 uM^-1S^-1, and was 8 uM^-1S^-1 for oxaloacetate. It indicated that the enzyme can operate as a glutamate/aspartate-prephenate aminotransferase.
3. L-arogenate + NADP+ => L-tyrosine + NADPH + CO2 (EC 1.3.1.78; RXN-5682)
   enzyme: arogenate dehydrogenase, encoded by AT5G34930.2; evidence: computational
   enzyme: arogenate dehydrogenase, encoded by AT1G15710.1; inhibited by L-tyrosine (competitive); Km L-arogenate 84.2 µM, NADP+ 14.7 µM; located in plastid; evidence: experimental, PMID 12354106. Note: TyrAAT2 has weak activity towards prephenate. The Km for prephenate is 17 mM. At nonsaturation concentration of prephenate (<17 mM), the enzyme is 2000 times less efficient in catalyzing the reaction with prephenate than with arogenate. TyrAAT2 is feedback inhibited by tyrosine, but not NADPH. The Ki for tyrosine is 7.5 uM.
   enzyme: arogenate dehydrogenase, encoded by AT5G34930.1; inhibited by L-tyrosine (competitive), NADPH (competitive); Km NADP+ 10.2 µM, L-arogenate 52.6 µM; evidence: experimental, PMID 12354106. Note: The enzyme is feedback inhibited by both tyrosine and NADPH. The Ki for tyrosine is 8.1 uM. The Ki for NADPH is 58.8 uM.

Genes (6): CM2, CM3, CM1, AAT, AT5G34930, AT1G15710

Identifier: PWY-3461
Synonyms: pretyrosine pathway
Pathway class: L-tyrosine Biosynthesis
Part of: superpathway of L-phenylalanine and L-tyrosine biosynthesis; superpathway of phenylalanine, tyrosine and tryptophan biosynthesis
Evidence: experimental
References: PMID 12354106, 3985619, 4379953

Summary:
The three aromatic amino acids, tryptophan, tyrosine, and phenylalanine, derived from the common precursor chorismate, are not only constituents of proteins but also precursors of many secondary metabolites found in plants. There are two possible routes to synthesize tyrosine from the intermediate prephenate: via arogenate by the activity of prephenate aminotransferase or via p-hydroxyphenylpyruvate by the activity of prephenate dehydrogenase. The p-hydroxyphenylpyruvate route has been confirmed in many microorganisms including E.coli and yeast. However, compiling evidence suggests that many plants employ the arogenate route. The alternative p-hydroxyphenylpyruvate route cannot be completely ruled out for plants based on the facts: 1) early studies detected prephenate dehydrogenase activity in mung bean shoots[PMID 4379953], 2) the Arabidopsis arogenate dehydrogenase TyrAAT2 presents a weak prephenate dehydrogenase activity[PMID 12354106], even though the high Km for prephenate and low specific activity of prephenate dehydrogenase reaction indicates the reaction is unlikely physiologically significant. The two alternative routes have been reported co-exist in many other microorganisms.

Arogenate is the branch-point and the immediate precursor for the synthesis of both tyrosine and phenylalanine. Arogenate dehydrogenase is the key enzyme channeling arogenate towards tyrosine synthesis. Its activity is strongly feedback inhibited by tyrosine. The Arabidopsis arogenate dehydrogenase is strictly NADP-dependent, whereas the maize enzyme is strictly NAD-dependent[PMID 12354106].
